Organism: Homo sapiens

Receptors in cell-cell communication lists:
- ROBO3 (Roundabout homolog 3): listed by CellPhoneDB v5, ConnectomeDB2025, LIANA consensus, NicheNet v2, OmniPath ligrecextra, connectomeDB2020; ligand-receptor; secreted ligand; PMID 26586761, 32198364

Ligand: NELL2
Protein name: Protein kinase C-binding protein NELL2